Decreased, Sodium uptake in gills leads to Decreased, Plasma sodium concentrations
Key event relationship 3288, AOP-Wiki
Upstream event: Decreased, Sodium uptake in gills
Downstream event: Decreased, Plasma sodium concentrations

Taxa (evidence): fish (high)
Life stages: Juvenile (high), Adult (high)
Sex: Unspecific (high)

Part of:
- Decreased Sodium/Potassium ATPase activity leads to Heart failure (AOP 539)

Description:
Gills are a major organ for uptake of ions from the surrounding water environment through specialized cells known as ionocytes, with ionocytes having an important role in ion balance and osmoregulation (Hwang et al. 2011). Freshwater organisms are hypertonic (higher ion concentration) compared to the aquatic environment, requiring active transport of sodium. Sodium potassium adenosine triphosphatase (Na+/K+ ATPase) is a membrane protein that enables sodium uptake and resulting ion regulation. Na+/K+ ATPase uses energy from adenosine triphosphate to move sodium across membranes against its electrochemical gradient. Decrease in sodium uptake in gills results in decreased plasma sodium concentrations.

Evidence collection:
This Key Event Relationship was developed as part of an Environmental Protection Agency effort to represent putative AOPs from peer-reviewed literature which were heretofore unrepresented in the AOP-Wiki. Brix et al. (2022) focused on identifying Adverse Outcome Pathways associated with chronic copper exposure in aquatic vertebrates through review of existing literature, and provided initial network analysis.
Cited empirical studies are focused on sodium uptake and resulting sodium plasma concentrations in freshwater fish, in support of development of AOP 539 for Brix et al. (2022) content.
Authors of KER 3288 did a further evaluation of published peer-reviewed literature to provide additional evidence in support of the key event relationship.

Biological plausibility:
Sodium uptake has been studied via electrophysical studies of the movement of ions across membranes. Consistently across freshwater taxa, transmembrane proteins use an understood mechanism of using energy from adenosine triphosphate to move sodium across membranes against its electrochemical gradient. Through toxicant and inhibitor studies, evidence shows that decreases in sodium uptake across gills result in decreased plasma sodium concentration.

Empirical evidence:
Species | Duration | Dose | Decreased sodium uptake in gills? | Decreased sodium plasma concentration? | Summary | Citation
Rainbow trout (Saimo gairdneri) | 24 hours | 12.5, 25, 50, 100, 200 ppb copper. | yes | yes | Adult trout in flux chambers showed dose-dependence to exposure, with decreased sodium uptake resulting in decreased sodium plasma concentrations at all concentrations and stronger decreases as concentrations increased (consistent linear trend). | Lauren and McDonald (1985)
Tilapia (Oreochromis mossambicus) | 6 days | 50, 100, 200 ug/L copper. | yes | yes | Mature female tilapia in flux chambers showed dose-dependence to exposure, at 200 ug/L statistically significant decreased sodium uptake and resulting decreased sodium plasma concentrations at 200 ug/L. | Pelgrom et al. (1995)
Rainbow trout (Oncorhynchus mykiss) | 72 hours | 2, 10 ug/L silver nitrate. | yes | yes | Trout in flux chambers, at 2, 10 ug/L showed statistically significant decreased sodium uptake and resulting decreased sodium plasma concentrations at 2, 10 ug/L. | Morgan et al. (1997)
Mummichog (Fundulus heteroclitus) | 24 hours | 110 ug/L copper in freshwater and additional salinities. | yes | yes | Mummichog in freshwater in flux chambers showed statistically significant decreased sodium uptake and resulting decreased sodium plasma concentrations. | Blanchard and Grosell (2006)

Taxonomic applicability:
Life Stage: Applies to all life stages with gills (ex. juvenile and adult).
Sex: Applies to both males and females; not sex-specific.
Taxonomic: Freshwater true chordates, with evidence primarily from fish.

References:
Blanchard, J. and Grosell, M. 2006. Copper toxicity across salinities from freshwater to seawater in the euryhaline fish Fundulus heteroclitus: Is copper an ionoregulatory toxicant in high salinities? Aquatic Toxicology 80: 131–139.
Brix, K.V., De Boeck, G., Baken, S., and Fort, D.J. 2022. Adverse Outcome Pathways for Chronic Copper Toxicity to Fish and Amphibians. Environmental Toxicology and Chemistry 41(12): 2911-2927.
Hwang, P.-P., Lee, T.-H., and Lin, L.-Y. 2011. Ion regulation in fish gills: recent progress in the cellular and molecular mechanisms. American Journal of Physiology. Regulatory, Integrative and Comparative Physiology 301: R28–R47.
Lauren, D.J. and McDonald, D.G. 1985. Effects of copper on branchial ionoregulation in the rainbow trout, Saimo gairdneri Richardson: Modulation by water hardness and pH. Journal of Comparative Physiology B 155: 635-644.
Morgan, I.J., Henry, R.P., and Wood, C.M. 1997. The mechanism of acute silver nitrate toxicity in freshwater rainbow trout (Oncorhynchus mykiss) is inhibition of gill Na+ and Cl- transport. Aquatic Toxicology 38: 145-163.
Pelgrom, S.M.G.J., Lock, R.A.C., Balm, P.H.M., Wendelaar Bonga, S.E. 1995. Integrated physiological response of tilapia, Oreochromis mossambicus, to sublethal copper exposure. Aquatic Toxicology 32: 303-320.
NOTE: Italics indicate edits from John Frisch September 2024